1-piperideine-2-carboxylate/1-pyrroline-2-carboxylate reductase [NAD(P)H]
Rhea reaction RHEA:12524

Enzyme classification: EC 1.5.1.1, 1-piperideine-2-carboxylate/1-pyrroline-2-carboxylate reductase [NAD(P)H]; EC 1.5.1.21, 1-piperideine-2-carboxylate/1-pyrroline-2-carboxylate reductase (NADPH)
Equation: L-pipecolate + NADP(+) = Delta(1)-piperideine-2-carboxylate + NADPH + H(+)
Left side:
- L-pipecolate [L-pipecolic acid zwitterion]: CHEBI:61185; formula C6H11NO2, charge 0; SMILES O=C([O-])[C@@H]1CCCC[NH2+]1
- NADP(+) [NADP(3−)]: CHEBI:58349; formula C21H25N7O17P3, charge -3; SMILES NC(=O)c1ccc[n+]([C@@H]2O[C@H](COP(=O)([O-])OP(=O)([O-])OC[C@H]3O[C@@H](n4cnc5c(N)ncnc54)[C@H](OP(=O)([O-])[O-])[C@@H]3O)[C@@H](O)[C@H]2O)c1
Right side:
- Delta(1)-piperideine-2-carboxylate [1-piperideine-2-carboxylic acid zwitterion]: CHEBI:77631; formula C6H9NO2, charge 0; SMILES O=C([O-])C1=[NH+]CCCC1
- NADPH [NADPH(4−)]: CHEBI:57783; formula C21H26N7O17P3, charge -4; SMILES NC(=O)C1=CN([C@@H]2O[C@H](COP(=O)([O-])OP(=O)([O-])OC[C@H]3O[C@@H](n4cnc5c(N)ncnc54)[C@H](OP(=O)([O-])[O-])[C@@H]3O)[C@@H](O)[C@H]2O)C=CC1
- H(+) [hydron]: CHEBI:15378; formula H, charge 1; SMILES [H+]
Reaction SMILES (left to right): [H][C@@]1(C(=O)[O-])CCCC[NH2+]1.NC(=O)C1=CC=C[N+]([C@@H]2O[C@H](COP(=O)([O-])OP(=O)([O-])OC[C@H]3O[C@@H](N4C=NC5=C4N=CN=C5N)[C@H](OP(=O)([O-])[O-])[C@@H]3O)[C@@H](O)[C@H]2O)=C1>>O=C([O-])C1=[NH+]CCCC1.NC(=O)C1=CN([C@@H]2O[C@H](COP(=O)([O-])OP(=O)([O-])OC[C@H]3O[C@@H](N4C=NC5=C4N=CN=C5N)[C@H](OP(=O)([O-])[O-])[C@@H]3O)[C@@H](O)[C@H]2O)C=CC1.[H+]
Status: approved, chemically balanced.
Gene Ontology function: GO:0047125 delta1-piperideine-2-carboxylate reductase activity
Cross-references: Reactome R-HSA-5693347.3; MetaCyc RXN-19250; MetaCyc RXN-8166; KEGG R02203

Enzymes curated in Swiss-Prot (10 proteins, 10 organisms):
- Arabidopsis thaliana (Mouse-ear cress): SARD4, Protein SAR DEFICIENT 4 (Q9FLY0; physiological direction right-to-left; experimental; PMID:27758894)
- Azospirillum brasilense: lhpI, Delta(1)-pyrroline-2-carboxylate/Delta(1)-piperideine-2-carboxylate reductase (V5YW53; experimental; PMID:24649405)
- Bos taurus (Bovine): CRYM, Ketimine reductase mu-crystallin (Q2KHX6; physiological direction right-to-left; experimental; PMID:3191146)
- Homo sapiens (Human): CRYM, Ketimine reductase mu-crystallin (Q14894; physiological direction right-to-left; experimental; PMID:25931162)
- Pseudomonas aeruginosa (strain ATCC 15692 / DSM 22644 / CIP 104116 / JCM 14847 / LMG 12228 / 1C / PRS 101 / PAO1): lhpD, Delta(1)-pyrroline-2-carboxylate/Delta(1)-piperideine-2-carboxylate reductase (Q9I492; experimental; PMID:24649405)
- Pseudomonas putida (Arthrobacter siderocapsulatus): dpkA, Delta(1)-pyrroline-2-carboxylate/Delta(1)-piperideine-2-carboxylate reductase (Q5FB93; experimental; PMID:15561717)
- Pseudomonas syringae pv. tomato: dpkA, Delta(1)-pyrroline-2-carboxylate/Delta(1)-piperideine-2-carboxylate reductase (Q4U331; experimental; PMID:16192274)
- Macropus fuliginosus (Western gray kangaroo) (Kangurus fuliginosus): CRYM, Ketimine reductase mu-crystallin (Q28488; physiological direction right-to-left; by similarity)
- Mus musculus (Mouse): Crym, Ketimine reductase mu-crystallin (O54983; physiological direction right-to-left; by similarity)
- Rattus norvegicus (Rat): Crym, Ketimine reductase mu-crystallin (Q9QYU4; physiological direction right-to-left; by similarity)

Literature: PMID:3371353, PMID:6801013, PMID:15561717, PMID:25931162, PMID:16192274, PMID:21332720, PMID:24649405
